Reaction class: C1y-C6a:C1z+X+*-*+*+O6a:O2x-O6a; O2x-O6a:C1z-*:C1y-C6a
KEGG reaction class RC03024 (atom-type changes at the reaction centre, the different atoms and the matched atoms)

Substrate-product pairs:
Formate / TCE epoxide

Reactions:
TCE epoxide <=> Formate (R09145)

Pathways:
Chloroalkane and chloroalkene degradation (rn00625)
Microbial metabolism in diverse environments (rn01120)
